Caption: The transcriptional regulation circuit of clock genes in mammal. Circadian rhythm is mediated by the genes Brain muscle ARNT-like1 and circadian locomotor output cycles kaput act in a positive feedback loop to regulate expression of the transcriptional-translational feedback loop of core clock genes during late night and early morning. They form a heterodimer and binds to enhancer box elements, DNA response element with protein-binding site, within the promoter regions of Period, CRY, REV-ERB, and RORs. Period and CRY accumulate in the cytoplasm and form complexes that translocate back into the nucleus and inhibit brain muscle ARNT-like1/circadian locomotor output cycles kaput -mediated transcription during late day and nighttime. In addition, reverse-related erythroblastoma proteins exert a negative feedback by inhibiting Bmal1 transcription, while related orphan receptor proteins are positive regulators of Bmal1 transcription. Related orphan receptors compete with reverse-related erythroblastoma for related orphan receptor element binding sites of Bmal1 promoter. The genes highlighted in yellow are also involved in depression, however, the pathway that links depression and circadian rhythm disturbance is not delineated yet
Paper: Molecular basis for the association between depression and circadian rhythm. Peeraporn Varinthra, et al. Ci Ji Yi Xue Za Zhi. 2019 Apr-Jun;31(2):67-72. PMC6450147, F1
Pathway figure: The transcriptional regulation circuit of clock genes in mammal
